Organism: Lactobacillus reuteri JCM 1112
Source: RegPrecise 3
Regulator type: RNA regulatory element
Size: 1 genes in 1 operons
Method: comparative genomics reconstruction; positions are relative to the first gene's start codon

Regulated operons:
Operon serS
  Element: AGAAAACACGAATGC... at -241 (score 63.5)
  serS (LAR_0091): Seryl-tRNA synthetase (EC 6.1.1.11)

Regulon: T-box(Ser) regulon
Biological process: Amino acid metabolism
Effector: Ser-tRNA
Regulator family: RF00230
Regulog: T-box(Ser) - Lactobacillaceae
